Text mining of the figure suggests these Homo sapiens genes: GIP, MAL, CIT, CP

Caption: Central carbon and nitrogen metabolism of Arabidopsis thaliana active in most growth stages and conditions simulated. Full Calvin-Benson cycle was active in leaf during the light phases. A complete TCA cycle was mainly active at the dark phases of leaf and in light and dark phases of root. Full oxidative pentose phosphate pathway reactions were active at the dark phases in leaf plastid and in light and dark phases of root plastid. These pathways were omitted from the flux map for clarity. The thickness of the arrows is not scaled to relative flux magnitudes. Bold lines indicate reactions identified as essential by FVA under most of the growth days. RuBP, ribulose-1,5-bisphosphate; G3P, 3-phosphoglycerate; 2-PGly, 2-phosphoglycolate; GAP, glyceraldehyde 3-phosphate; Pi, inorganic phosphate; 2-OX, 2-oxoglutarate/α-ketoglutarate; GLU, glutamate; GLN, glutamine; OAA, oxaloacetate; FDox, oxidized-ferredoxins; FDred, reduced-ferredoxins; , nitrite; H2O2, hydrogen-peroxide; GLYOX, glyoxylate; SER, serine; OH-PYR, hydroxypyruvate; GLY, glycine; THF, tetrahydrofolate; CH2-THF, 5,10-methylene-tetrahydrofolate; ASP, aspartate; PYR, pyruvate; G1P, glucose 1-phosphate; ISO-CIT, threo-isocitrate; ACoA, Acetyl-CoA.
Paper: A Dynamic Multi-Tissue Flux Balance Model Captures Carbon and Nitrogen Metabolism and Optimal Resource Partitioning During Arabidopsis Growth. Rahul Shaw, et al. Front Plant Sci. 2018;9:884. PMC6028781, Figure 4
Pathway figure: Central carbon and nitrogen metabolism of Arabidopsis thaliana active in most growth stages and conditions simulated
